MNXR97503: Transport into the mitochondria (carnitine)

Reaction: dihomo-gamma-linolenyl carnitine [side 1] = dihomo-gamma-linolenyl carnitine [side 2]
Mass and charge balanced. Transport between compartments.
Compounds:
- dihomo-gamma-linolenyl carnitine (MNXM8541; chebi:140729), C27H47NO4, charge 0, SMILES CCCCC/C=C\C/C=C\C/C=C\CCCCCCC(=O)OC(CC(=O)[O-])C[N+](C)(C)C

The same reaction in each source database:
- BiGG DLNLCGCRNt (Transport into the mitochondria (carnitine)): Dihomo-gamma-linolenyl carnitine [mitochondrion] = Dihomo-gamma-linolenyl carnitine [cytosol]
